OptFlux repository model iOD907: Glycerolipid metabolism
Organism: Kluyveromyces lactis NRRL Y-1140
9 reactions and 17 genes.

- C00116 Glycerol + C00003 NAD+ <-> C00184 Glycerone + C00004 NADH + C00080 H+ in the cytoplasmic. R01034 C3 (Glycerol+NAD+<=>Glycerone+NADH+H+) (EC 1.1.1.6), encoded by GCY1B_KLULA_KLLA0D10109g or GCY1_KLULA_KLLA0B14707g. KEGG R01034.
- C00005 NADPH + C00577 D-Glyceraldehyde + C00080 H+ -> C00116 Glycerol + C00006 NADP+ in the cytoplasmic. R01041 C3 (D-Glyceraldehyde+NADPH+H+=>Glycerol+NADP+) (EC 1.1.1.2, 1.1.1.21, 1.1.1.72), encoded by ADH3_KLLA0B09064g or ADH4_KLLA0F13530g or ADH6_KLULA_KLLA0E19889g or ARI1_KLULA_KLLA0D11000g. KEGG R01041.
- C00116 Glycerol + C00002 ATP -> C00093_sn-Glycerol 3-phosphate_C3H9O6P + C00008 ADP in the cytoplasmic. R00847 C3 (ATP+Glycerol=>ADP+sn-Glycerol3-phosphate) (EC 2.7.1.30), encoded by GUT1_KLULA_KLLA0E00595g. KEGG R00847.
- C00001 H2O + C00093_sn-Glycerol 3-phosphate_C3H9O6P -> C00116 Glycerol + C00009 Orthophosphate in the cytoplasmic. R00841 C3 (sn-Glycerol3-phosphate+H2O=>Glycerol+Orthophosphate) (EC 3.1.3.21), encoded by RHR2_KLULA_KLLA0C08217g. KEGG R00841.
- C01885 1-Acylglycerol + C00040 Acyl-CoA -> C00641 1,2-Diacyl-sn-glycerol + C00010 CoA in the cytoplasmic. R03755 C3 (Acyl-CoA+1-Acylglycerol=>CoA+1,2-Diacyl-sn-glycerol) (EC 2.3.1.22), encoded by DGA1_KLULA_KLLA0F11165g. KEGG R03755.
- C00641 1,2-Diacyl-sn-glycerol + C00040 Acyl-CoA -> C00422 Triacylglycerol + C00010 CoA in the cytoplasmic. R02251 C3 (1,2-Diacyl-sn-glycerol+Acyl-CoA=>Triacylglycerol+CoA) (EC 2.3.1.20), encoded by DGA1_KLULA_KLLA0F11165g. KEGG R02251.
- C00001 H2O + C00422 Triacylglycerol -> C00162_Fatty acid_CHO2R + C00641 1,2-Diacyl-sn-glycerol in the cytoplasmic. R02250 C3 (Triacylglycerol+H2O=>1,2-Diacyl-sn-glycerol+Fattyacid) (EC 3.1.1.3), encoded by ATG15_KLLA0C08679g or LIP2_KLULA_KLLA0D11308g or TGL2_KLULA_KLLA0C02739g or TGL3_KLULA_KLLA0A10175g or TGL4_KLULA_KLLA0A07557g or YB54_KLULA_KLLA0E23035g or YJ77_KLULA_KLLA0D10934g. KEGG R02250.
- C00001 H2O + C00641 1,2-Diacyl-sn-glycerol -> C00162_Fatty acid_CHO2R + C01885 1-Acylglycerol in the cytoplasmic. R02687 C3 (1,2-Diacyl-sn-glycerol+H2O=>1-Acylglycerol+Fattyacid) (EC 3.1.1.3), encoded by ATG15_KLLA0C08679g or LIP2_KLULA_KLLA0D11308g or TGL2_KLULA_KLLA0C02739g or TGL3_KLULA_KLLA0A10175g or TGL4_KLULA_KLLA0A07557g or YB54_KLULA_KLLA0E23035g or YJ77_KLULA_KLLA0D10934g. KEGG R02687.
- C00001 H2O + C01885 1-Acylglycerol -> C00116 Glycerol + C00162_Fatty acid_CHO2R in the cytoplasmic. R01351 C3 (1-Acylglycerol+H2O=>Glycerol+Fattyacid) (EC 3.1.1.23), encoded by YJU3_KLULA_KLLA0B06391g. KEGG R01351.

Genes: GCY1B_KLULA_KLLA0D10109g, GCY1_KLULA_KLLA0B14707g, ADH3_KLLA0B09064g, ADH4_KLLA0F13530g, ADH6_KLULA_KLLA0E19889g, ARI1_KLULA_KLLA0D11000g, RHR2_KLULA_KLLA0C08217g, GUT1_KLULA_KLLA0E00595g, DGA1_KLULA_KLLA0F11165g, YJU3_KLULA_KLLA0B06391g, ATG15_KLLA0C08679g, LIP2_KLULA_KLLA0D11308g, TGL2_KLULA_KLLA0C02739g, TGL3_KLULA_KLLA0A10175g, TGL4_KLULA_KLLA0A07557g, YB54_KLULA_KLLA0E23035g, YJ77_KLULA_KLLA0D10934g